UDP-alpha-D-galactofuranose
KEGG glycan G13125
Also called: (UDP-Galf)1

Properties:
  Composition: (UDP-Galf)1

Reactions:
  UDP-alpha-D-galactofuranose + Rhamnosyl-N-acetyl-glucosaminyl-decaprenyl diphosphate <=> UDP + Glycolipid 3 (R12078, EC 2.4.1.287)
  UDP-alpha-D-galactofuranose + Glycolipid 3 <=> UDP + Glycolipid 4 (R12079, EC 2.4.1.287)
  UDP-alpha-D-galactofuranose + Glycolipid 4 <=> UDP + Glycolipid 5 (R12080, EC 2.4.1.288)

Pathways:
  Arabinogalactan biosynthesis - Mycobacterium (map00572)

Modules:
  Galactofuranan biosynthesis, decaprenyl phosphate + UDP-GlcNAc (+ dTDP-Rha/UDP-Galf) => GL-5 (M00888)

Comment:
  Same as: C03733
